Kinetic measurements of one enzymatic reaction
Bacillus subtilis: Acting on carbon-nitrogen bonds, other than peptide bonds (EC 3.5).
  - forward direction; recombinant; pH 7.1, 30 °C; kcat/Km(Fructoselysine 6-phosphate) 5 M^-1 s^-1, Km(Fructoselysine 6-phosphate) 0.0012 M, Vmax 1.667e-07 mol s^-1 g^-1, concentration(unknown compound) 0.003 to 0.065 mg/ml
Escherichia coli: Acting on carbon-nitrogen bonds, other than peptide bonds (EC 3.5).
  - forward direction; recombinant; pH 7.1, 30 °C; Vmax 1.667e-05 mol s^-1 g^-1, concentration(unknown compound) 0.003 to 0.065 mg/ml, Km(Fructoselysine 6-phosphate) 0.0004 M, kcat/Km(Fructoselysine 6-phosphate) 1600 M^-1 s^-1
Also curated for: Bacillus subtilis EC 3.5 Acting on carbon-nitrogen bonds, other than peptide bonds (PMID 15556630); Escherichia coli EC 3.5 Acting on carbon-nitrogen bonds, other than peptide bonds (PMID 15556630).

Reaction: H2O + Fructoselysine 6-phosphate <-> Glucose 6-phosphate + Lysine (SABIO-RK)